Gli1 (GLI-Kruppel family member GLI1)
Mus musculus, TRRUST v2

Content: regulatory links found by sentence-based text mining and checked by hand

Activated targets (6):
- Foxm1 (forkhead box M1): PMID 12183437
- Pvr (poliovirus receptor): PMID 11983699
- Runx3 (runt related transcription factor 3): PMID 23383321
- Has2 (hyaluronan synthase 2): PMID 23313125
- Nhlh1 (nescient helix loop helix 1): PMID 18231642
- Runx2 (runt related transcription factor 2): PMID 23383321

Repressed targets (1):
- Cdh1 (cadherin 1): PMID 17297467

Targets, direction not stated (1):
- Pdgfra (platelet derived growth factor receptor, alpha polypeptide): PMID 24886827
